Organism: Acidithiobacillus ferrooxidans (strain ATCC 53993 / BNL-5-31) (Leptospirillum ferrooxidans (ATCC 53993))

Member: Bifunctional protein FolD, gene folD (Lferr_1552), UniProt B5EJA0, EC 1.5.1.5, 3.5.4.9
  (6R)-5,10-methylene-5,6,7,8-tetrahydrofolate + NADP(+) = (6R)-5,10-methenyltetrahydrofolate + NADPH [RHEA:22812]
  (6R)-5,10-methenyltetrahydrofolate + H2O = (6R)-10-formyltetrahydrofolate + H(+) [RHEA:23700]
  Function: Catalyzes the oxidation of 5,10-methylenetetrahydrofolate to 5,10-methenyltetrahydrofolate and then the hydrolysis of 5,10-methenyltetrahydrofolate to 10-formyltetrahydrofolate.
  Evidence for the pathway: by sequence model
Member: Serine hydroxymethyltransferase, gene glyA (Lferr_0471), UniProt B5ELV3, EC 2.1.2.1
  (6R)-5,10-methylene-5,6,7,8-tetrahydrofolate + glycine + H2O = (6S)-5,6,7,8-tetrahydrofolate + L-serine [RHEA:15481]
  Cofactors: pyridoxal 5'-phosphate
  Location: Cytoplasm
  Evidence for the pathway: by sequence model

Pathway: tetrahydrofolate interconversion (one-carbon metabolism) in Acidithiobacillus ferrooxidans (strain ATCC 53993 / BNL-5-31) (Leptospirillum ferrooxidans (ATCC 53993)).
